Receptor: Mc3r
Organism: Mus musculus
Protein name: Melanocortin receptor 3

Ligands in cell-cell communication lists:
1. Pomc (Pro-opiomelanocortin): listed by Baccin 2020, Cain 2020, CellChatDB v2, CellTalkDB, ConnectomeDB2025, LIANA mouse consensus, NicheNet v1, OmniPath ligrecextra, Skelly 2018, Yuzwa 2016; MELANOCORTIN signalling; secreted signaling; KEGG: mmu04080; inferred from the human pair; stimulation; secreted ligand; curators' verdict: not expressed; PMID 11024027, 12678837, 10358030, 10493100, 7774675, 17702843, 20371771
2. Agrp (Agouti-related protein): listed by Baccin 2020, Cain 2020, CellTalkDB, ConnectomeDB2025, LIANA mouse consensus, NicheNet v1, OmniPath ligrecextra, Skelly 2018; inferred from the human pair; inhibition; secreted ligand; curators' verdict: not expressed; PMID 22249810, 11747427, 9311920, 9819197, 9893984, 10318826, 20371771
3. a: listed by Baccin 2020, ConnectomeDB2025, LIANA mouse consensus, NicheNet v1, Skelly 2018; inferred from the human pair; other ligand; curators' verdict: not expressed; PMID 9058374
4. Adcyap1 (Pituitary adenylate cyclase-activating polypeptide): listed by NicheNet v1; predicted
5. Adm (Pro-adrenomedullin): listed by NicheNet v1; predicted
6. Adm2 (Protein ADM2): listed by NicheNet v1; predicted
7. Asip (Agouti-signaling protein): listed by OmniPath ligrecextra; inhibition; PMID 9058374, 20371771
8. Avp (Vasopressin-neurophysin 2-copeptin): listed by NicheNet v1; predicted
9. Calca (Calcitonin gene-related peptide 1): listed by NicheNet v1; predicted
10. Calcb (Calcitonin gene-related peptide 2): listed by NicheNet v1; predicted
11. Cga (Glycoprotein hormones alpha chain): listed by NicheNet v1; predicted
12. Crh (Corticotropin-releasing hormone): listed by NicheNet v1; predicted
13. Fshb (Follitropin subunit beta): listed by NicheNet v1; predicted
14. Gcg (Pro-glucagon): listed by NicheNet v1; predicted
15. Ghrh (Somatoliberin): listed by NicheNet v1; predicted
16. Gip (Gastric inhibitory polypeptide): listed by NicheNet v1; predicted
17. Iapp (Islet amyloid polypeptide): listed by NicheNet v1; predicted
18. Insl3 (Insulin-like 3): listed by NicheNet v1; predicted
19. Lhb (Lutropin subunit beta): listed by NicheNet v1; predicted
20. Nps (Neuropeptide S): listed by NicheNet v1; predicted
21. Pard3 (Partitioning defective 3 homolog): listed by Cain 2020
22. Pth (Parathyroid hormone): listed by NicheNet v1; predicted
23. Pth2 (Tuberoinfundibular peptide of 39 residues): listed by NicheNet v1; predicted
24. Pthlh (Parathyroid hormone-related protein): listed by NicheNet v1; predicted
25. Rln1 (Prorelaxin 1): listed by NicheNet v1; predicted
26. Rln3 (Relaxin-3): listed by NicheNet v1; predicted
27. Sct (Secretin): listed by NicheNet v1; predicted
28. Tshb (Thyrotropin subunit beta): listed by NicheNet v1; predicted
29. Vip (VIP peptides): listed by NicheNet v1; predicted